Synthesis Pathway of Compounds 3–9
PMC9330109
